# CsoR regulon

Organism: Kytococcus sedentarius DSM 20547
Source: RegPrecise 3
Regulator type: Transcription factor
Regulation mode: repressor
Size: 6 genes in 2 operons
Method: comparative genomics reconstruction; positions are relative to the first gene's start codon

Regulated operons:
Operon copP-copA
  Site: ATACCCCCGGGGGGTAT at -72 (score 6.5)
  copP (Ksed_04940): Heavy metal transport/detoxification protein
  copA (Ksed_04950): Copper-translocating P-type ATPase (EC 3.6.3.4)
Operon copP-Ksed_10600-copA-csoR
  Site: ATACCCTGAGGGGGTAT at -94 (score 5.9)
  copP (Ksed_10610): Heavy metal transport/detoxification protein
  Ksed_10600: Hypothetical protein
  copA (Ksed_10590): Copper-translocating P-type ATPase (EC 3.6.3.4)
  csoR (Ksed_10580): Copper resistance transcriptional regulator CsoR, CsoR family

Biological process: Copper resistance
Effector: Copper ion, (Cu+)
Regulator family: CsoR
Regulator locus tag: Ksed_10580
Regulog: CsoR - Micrococcineae
